Starch and sucrose metabolism in Saccharomyces cerevisiae S288C
Subsystem of Smallbone2013 - Yeast metabolic model with modular rate law (BioModels BIOMD0000000472), a genome-scale metabolic model of Saccharomyces cerevisiae S288C. It holds 3 reactions.
The model assigns no subsystems; reactions are grouped by the KEGG pathway of their KEGG reaction, so a group may be only a fragment of its pathway.

1. trehalose-phosphatase
   alpha,alpha-trehalose 6-phosphate <-> phosphate + trehalose  (cell)

2. UTP-glucose-1-phosphate uridylyltransferase
   D-glucose 1-phosphate + UTP <-> diphosphate + UDP-D-glucose  (cell)

3. 1,3-beta-glucan synthase
   UDP-D-glucose <-> (1->3)-beta-D-glucan + UDP  (cell)